# Calcineurin complex (Calna, Cna2, Gria1, Gria2, Cacng8)
Organism: Rattus norvegicus
Source: CORUM 5.0

Subunits:
- Cacng8
- Gria1
- Gria2
- Ppp3ca
- Ppp3r1